FabR2 - Pseudomonadaceae
Pseudomonadaceae, RegPrecise 3

Biological process: Fatty acid biosynthesis
Effector: Unsaturated acyl-ACP; Unsaturated acyl-CoA
Regulator family: TetR
Regulator type: Transcription factor
Regulation mode: repressor
Genomes: Pseudomonas aeruginosa PAO1 (3 genes); Pseudomonas mendocina ymp (3 genes)
Most common sites: TGTAGACATCTGTATACT, AGTATACAGATGTCTACA, AGTATACACATGTCTACC, GGTATACAGATGTAGACA, TGTCTACATCTGTATACC, GGTAGACATGTGTATACT

Regulated gene orthologs, most conserved first:
- fabR2 (Unsaturated fatty acid biosythesis repressor FabR2, TetR family): 2 of 2 genomes (PA1539, Pmen_2619)
- COG2072 (probable flavin-containing monooxygenase, COG2072): 2 of 2 genomes (PA1538, Pmen_2620)
- COG0300 (probable short-chain dehydrogenase, COG0300): 2 of 2 genomes (PA1537, Pmen_2621)
